# hsa-miR-3200-5p
Organism: Homo sapiens
Identifier: MIMAT0017392

Regulation collected from pathway and interaction resources:
NFKB1 (Nuclear factor NF-kappa-B p105 subunit) represses transcription of hsa-miR-3200-5p [TransmiR; PMID 24418602]